Reduction, Plasma vitellogenin concentrations leads to Reduction, Cumulative fecundity and spawning
Key event relationship 1769, AOP-Wiki
Upstream event: Reduction, Plasma vitellogenin concentrations
Downstream event: Reduction, Cumulative fecundity and spawning

Taxa (evidence): fish

Part of:
- Inhibition of thyroid peroxidase leading to impaired fertility in fish (AOP 271)
- Inhibition of 5α-reductase leading to decreased population growth rate via impaired fecundity in female fish (AOP 289)